# SLC12A7
Type: protein
Organism: Homo sapiens
Identifier: Q9Y666
Protein name: Solute carrier family 12 member 7

Curated causal relations that act on it:
1. WNK3 (Serine/threonine-protein kinase WNK3) down-regulates the activity of SLC12A7 by phosphorylation.
  Evidence (PMID 21613606): We have shown that with-no-lysine kinase 3 (WNK3) possesses several properties that suggest it could be the Cl−/volume-sensitive regulatory kinase that, in association with protein phosphatases, reciprocally modifies the phosphorylation/dephosphorylation states of the SLC12 proteins and thus their activities WNK3 activates NKCC1/2 and NCC and inhibits the KCCs